lactaldehyde reductase (NADPH)
Rhea reaction RHEA:15885

Enzyme classification: EC 1.1.1.55, lactaldehyde reductase (NADPH)
Equation: propane-1,2-diol + NADP(+) = (S)-lactaldehyde + NADPH + H(+)
Participants:
- propane-1,2-diol: CHEBI:16997; formula C3H8O2, charge 0; SMILES CC(O)CO
- NADP(+) [NADP(3−)]: CHEBI:58349; formula C21H25N7O17P3, charge -3; SMILES NC(=O)c1ccc[n+]([C@@H]2O[C@H](COP(=O)([O-])OP(=O)([O-])OC[C@H]3O[C@@H](n4cnc5c(N)ncnc54)[C@H](OP(=O)([O-])[O-])[C@@H]3O)[C@@H](O)[C@H]2O)c1
- (S)-lactaldehyde: CHEBI:18041; formula C3H6O2, charge 0; SMILES C[C@H](O)C=O
- NADPH [NADPH(4−)]: CHEBI:57783; formula C21H26N7O17P3, charge -4; SMILES NC(=O)C1=CN([C@@H]2O[C@H](COP(=O)([O-])OP(=O)([O-])OC[C@H]3O[C@@H](n4cnc5c(N)ncnc54)[C@H](OP(=O)([O-])[O-])[C@@H]3O)[C@@H](O)[C@H]2O)C=CC1
- H(+) [hydron]: CHEBI:15378; formula H, charge 1; SMILES [H+]
Reaction SMILES (left to right): CC(O)CO.NC(=O)C1=CC=C[N+]([C@@H]2O[C@H](COP(=O)([O-])OP(=O)([O-])OC[C@H]3O[C@@H](N4C=NC5=C4N=CN=C5N)[C@H](OP(=O)([O-])[O-])[C@@H]3O)[C@@H](O)[C@H]2O)=C1>>[H]C(=O)[C@H](C)O.NC(=O)C1=CN([C@@H]2O[C@H](COP(=O)([O-])OP(=O)([O-])OC[C@H]3O[C@@H](N4C=NC5=C4N=CN=C5N)[C@H](OP(=O)([O-])[O-])[C@@H]3O)[C@@H](O)[C@H]2O)C=CC1.[H+]
Status: approved, chemically balanced.
Gene Ontology function: GO:0050039 lactaldehyde reductase (NADPH) activity
Cross-references: KEGG R02259

Literature: PMID:13830319
